Reaction: 2 UDP (MNXM1102128) + (Gal)6 (Glc)1 (GlcNAc)3 (LFuc)2 (Cer)1 (MNXM1104819) = 2 UDP-alpha-D-galactose (MNXM1104754) + (Gal)4 (Glc)1 (GlcNAc)3 (LFuc)2 (Cer)1 (MNXM9479)
Not balanced or not checked.
Compounds:
- UDP (MNXM1102128; chebi:58223), C9H11N2O12P2, charge -3, SMILES O=C1C=CN([C@@H]2O[C@H](COP(=O)([O-])OP(=O)([O-])[O-])[C@@H](O)[C@H]2O)C(=O)N1
- (Gal)6 (Glc)1 (GlcNAc)3 (LFuc)2 (Cer)1 (MNXM1104819; biggM:galgalfucfucgalacglcgalacglcgal14acglcgalgluside_hs), C97H165N4O61*, charge 0, SMILES [*]C(=O)N[C@@H](CO[C@@H]1O[C@H](CO)[C@@H](O[C@@H]2O[C@H](CO)[C@H](O)[C@H](O[C@@H]3O[C@H](CO)[C@@H](O[C@@H]4O[C@H](CO[C@@H]5O[C@H](CO)[C@@H](O[C@@H]6O[C@H](CO)[C@H](O)[C@H](O[C@H]7O[C@H](CO)[C@H](O)[C@H](O)[C@H]7O)[C@H]6O)[C@H](O[C@@H]6O[C@@H](C)[C@@H](O)[C@@H](O)[C@@H]6O)[C@H]5NC(C)=O)[C@H](O)[C@H](O[C@@H]5O[C@H](CO)[C@@H](O[C@@H]6O[C@H](CO)[C@H](O)[C@H](O[C@H]7O[C@H](CO)[C@H](O)[C@H](O)[C@H]7O)[C@H]6O)[C@H](O[C@@H]6O[C@@H](C)[C@@H](O)[C@@H](O)[C@@H]6O)[C@H]5NC(C)=O)[C@H]4O)[C@H](O)[C@H]3NC(C)=O)[C@H]2O)[C@H](O)[C@H]1O)[C@H](O)/C=C/CCCCCCCCCCCCC
- UDP-alpha-D-galactose (MNXM1104754; chebi:66914), C15H22N2O17P2, charge -2, SMILES O=C1C=CN([C@@H]2O[C@H](COP(=O)([O-])OP(=O)([O-])O[C@H]3O[C@H](CO)[C@H](O)[C@H](O)[C@H]3O)[C@@H](O)[C@H]2O)C(=O)N1
- (Gal)4 (Glc)1 (GlcNAc)3 (LFuc)2 (Cer)1 (MNXM9479; biggM:fucfucgalacglcgalacglcgal14acglcgalgluside_hs), C85H145N4O51*, charge 0, SMILES [*]C(=O)N[C@@H](CO[C@@H]1O[C@H](CO)[C@@H](O[C@@H]2O[C@H](CO)[C@H](O)[C@H](O[C@@H]3O[C@H](CO)[C@@H](O[C@@H]4O[C@H](CO[C@@H]5O[C@H](CO)[C@@H](O[C@@H]6O[C@H](CO)[C@H](O)[C@H](O)[C@H]6O[C@@H]6O[C@@H](C)[C@@H](O)[C@@H](O)[C@@H]6O)[C@H](O)[C@H]5NC(C)=O)[C@H](O)[C@H](O[C@@H]5O[C@H](CO)[C@@H](O[C@@H]6O[C@H](CO)[C@H](O)[C@H](O)[C@H]6O[C@@H]6O[C@@H](C)[C@@H](O)[C@@H](O)[C@@H]6O)[C@H](O)[C@H]5NC(C)=O)[C@H]4O)[C@H](O)[C@H]3NC(C)=O)[C@H]2O)[C@H](O)[C@H]1O)[C@H](O)/C=C/CCCCCCCCCCCCC

The same reaction in each source database:
- BiGG: 2 H+ + (Gal)6 (Glc)1 (GlcNAc)3 (LFuc)2 (Cer)1 + 2 UDP C9H11N2O12P2 = 2 UDPgalactose + (Gal)4 (Glc)1 (GlcNAc)3 (LFuc)2 (Cer)1

Names: ABO blood group (transferase A, alpha 1-3-N-acetylgalactosaminyltransferase; transferase B, alpha 1-3-galactosyltransferase)

Source identifiers: BiGG ABO9g
MetaNetX MNXR95184
